FRZB (Homo sapiens): relations recorded in Comparative Toxicogenomics Database
Pathway Commons computed the links between genes from records about chemicals. Many just mean that two genes share a chemical or a treatment in the cited papers.

FRZB has its expression controlled by INS [PMID 28628672]; NOG [PMID 27188386].
FRZB is affected by 17alpha-ethynylestradiol [PMID 26865667]; 3-isobutyl-1-methyl-7H-xanthine [PMID 28628672]; Arsenic [PMID 24675094]; Licochalcone B [PMID 33647349]; aflatoxin B1 [PMID 21641981, 22100608, 33354967]; all-trans-retinoic acid [PMID 20488242, 21934132, 23724009]; aristolochic acid A [PMID 33212167]; atrazine [PMID 18585445]; benzo[a]pyrene [PMID 22228805, 22316170, 27901495, 32417428]; benzylpenicillin [PMID 24737281]; beta-naphthoflavone [PMID 32858204]; bis(2-ethylhexyl) phthalate [PMID 31163220]; butanal [PMID 26079696]; cadmium atom [PMID 35301059]; cisplatin [PMID 27392435]; copper(II) sulfate [PMID 19549813]; cytarabine [PMID 21198554]; deguelin [PMID 19861542]; dexamethasone [PMID 25047013, 28628672]; dioxygen [PMID 24236059]; dorsomorphin [PMID 27188386]; folic acid [PMID 21867686]; genistein [PMID 26865667]; ibuprofen [PMID 17070997]; indometacin [PMID 28628672].
FRZB is affected by lead(0) [PMID 19921347]; mercury dibromide [PMID 27188386]; methylmercury chloride [PMID 23179753, 28001369]; nickel atom [PMID 24768652, 25583101]; niclosamide [PMID 36318118]; ochratoxin A [PMID 22124623]; p-chloromercuribenzoic acid [PMID 26272509, 27188386]; panobinostat [PMID 26272509, 27188386]; phenylmercury acetate [PMID 26272509, 27188386]; propanal [PMID 26079696]; quercetin [PMID 21632981]; rofecoxib [PMID 17070997]; sodium arsenite [PMID 28589171]; sunitinib [PMID 31533062]; testosterone enanthate [PMID 17440010]; trichostatin A [PMID 24935251, 26272509, 27188386]; triclosan [PMID 30510588]; tunicamycin [PMID 22378314]; valproic acid [PMID 19101580, 24383497, 24896083, 26272509, 27188386, 28001369]; vorinostat [PMID 26272509].